Alkene diheteroatom functionalization via iron nitrenoids or radical processes
Iron-catalysed radical difunctionalization of alkenes. Achyut R. Gogoi, et al. Nat Synth. 2025 Sep;4(9). PMC12574679, F6

a, Xu’s innovations in alkene diheteroatom functionalization. Key intermediates involved are shown in the grey box. b, Morandi’s approaches to alkene diheteroatom functionalization. The proposed mechanistic pathway is shown in the light blue box on the right. c, Diheteroatom functionalization of alkenes via radical pathways developed by other groups. Key radical intermediates and other relevant works are shown in the respective coloured boxes on the right. NTf2, bis(trifluoromethanesulfonyl)imide; DCM, dichloromethane; FeIIPc, iron(II) phthalocyanine; Fe(acac)2, iron(II)acetylacetonate; Piv, pivaloyl; DTBP, di-tert-butyl peroxide; DCE, 1,2-dichloroethane
